Regulon: STE12 regulon
Organism: Saccharomyces cerevisiae S288c
Source: YEASTRACT+ (part 1 of 3)
Targets: 4465 genes: 2113 with DNA binding evidence, 3652 with expression evidence, 1300 with both
Sign: positive means that the factor raises the gene's expression
Systematic name: YHR084W
Product: homeodomain family transcription factor STE12

Chip-on-chip (direct evidence; Urnov 2002, PMID 12123285). Strain S288c. Genes bound (29):
FUS1, FIG2, PCL2, AFR1, GIC2, SPC25, ISC1, PHO81, STE12, SCH9, CSS1, CAB2, PRM2, FAR1, HYM1, PGM1, KAR5, CIK1, ERG24, PRM1, CHS1, AGA1, HPF1, ADE2, STE13,
YOR343C, PRM3, FUS3, FIG1

Chip-on-chip (direct evidence; Zeitlinger 2003, PMID 12732146). Strain S288c. Condition: YPD medium + 1% butanol (filamentous growth) DELTA Tec1 background. Genes bound (25):
TOS1, YSY6, SPB1, YCR025C, YCR064C, HCM1, SED1, SNA2, PMT6, KSP1, SAM35, VHR1, FAA3, DJP1, YLR112W, EXG1, VPS71, YOX1, AAC1, YMR306C-A, GAS1, YMR315W, CLN2, BBP1, LCL1

Chip-on-chip (direct evidence; Zeitlinger 2003, PMID 12732146). Strain S288c. Genes bound (4):
PCL2, STE2, MID2, DIG1

ChIP (direct evidence; Borneman 2006, PMID 16449570). Strain S288c. Condition: Low nitrogen (SLAD) medium. Genes bound (1):
YIR020C

Chip-on-chip (direct evidence; Workman 2006, PMID 16709784). Strain S288c. Genes bound (1):
STE12

EMSA (direct evidence; Lahav 2007, PMID 17101777). Strain S288c. Condition: in vitro. Genes bound (1):
KAR3

EMSA (direct evidence; Hwang-Shum 1991, PMID 1905781). Strain S288c. Condition: in vitro. Genes bound (1):
STE2

ChIP (direct evidence; Zheng 2010, PMID 20237471). Strain S288c. Genes bound (1):
SAG1

ChIP (direct evidence; Chavel 2010, PMID 20333241). Strain SIGMA1278b. Condition: Binding to the MSB2 promoter in wt cells or DELTAsin3 cells, containing Ste12p-HA. Cells were grown in YEPD medium for 8 h. Genes bound (1):
MSB2

DNA footprinting (direct evidence; Raithatha 2012, PMID 22124158). Strain S288c. Condition: Nitrogen limitation. Genes bound (1):
PHD1

ChIP (direct evidence; Vidal 2013, PMID 23416049). Strain S288c. Condition: Pheromone induction. Genes bound (2):
FUS1, AGA1

ChIP (direct evidence; van der Felden 2014, PMID 24732795). Strain S288c. Condition: SC medium. Genes bound (3):
MSB2, FLO11, YJU2

EMSA (direct evidence; Errede 1989, PMID 2558054). Strain S288c. Condition: in vitro. Genes bound (1):
STE2

EMSA (direct evidence; Dolan 1989, PMID 2668945). Strain S288c. Condition: YPD medium; mid-log phase. Genes bound (2):
MFA1, MFA2

ChIP (direct evidence; Aymoz 2018, PMID 29695607). Strain W303. Condition: Yeast cultures were grown to early log phase (A660 0.4-0.6) and then subjected to 1 microM alfa-factor. Genes bound (2):
AGA1, FIG1

ChIP (direct evidence; PMID 37099808). Strain 288c. Condition: YNB medium. Genes bound (2):
GCN4, GLN3

DNA footprinting (direct evidence; Madhani 1997, PMID 9036858). Strain S288c. Condition: in vitro. Genes bound (1):
TEC1

Chip-on-chip (direct evidence; Lee 2002, PMID 12399584). Strain S288c. Condition: YPD medium; mid-log phase. Genes bound (136):
VBA3, YCL065W, PEX34, KAR4, RNQ1, FUS1, FRM2, CWH43, YCR018C-A, MAK32, ABP1, FIG2, YDL129W, VCX1, PCL2, RMD1, ECM18, STB3, CSN9, APT2, YHP1, PPN1, TOM1, TFB3, YDR543C,
RMD6, YER079W, GLC7, ALR2, ACT1, GYP8, STE2, SEC4, YGL159W, YGL069C, MNP1, NPY1, PUS2, PYC1, AGA2, MCY1, SNU71, MSB2, CRH1, GPA1, GIC1, KSP1, SAM35, STE12, IPI1,
NAM8, MSR1, AYR1, CAB2, PRM2, SNL1, BAR1, SWE1, HSP150, PGU1, MCH2, FRE2, COS9, HYM1, YKL097C, CWP2, CWP1, YJU2, TTI1, TGL4, PXL1, SRL3, SEN2, REX3, PDC5,
EXG1, SST2, PRM6, ATP25, VTI1, CIK1, CLN1, INP1, AAD14, ERG24, PRM1, YNL193W, YNL146W, YNL043C, ESF2, ATG34, PHO80, RAT1, TCB1, TMA46, ECM3, ENV9, SRL1, YOR248W, YOR343C,
TYE7, FRE3, YOR385W, YRF1-7, PRM3, PRM4, PRP46, PPT2, NOP53, YPR002C-A, YPR202W, YPR203W, YAR047C, YAR053W, NUP170, YBL029W, UBC4, TEC1, AAC3, NUP82, YCL074W, YDR170W-A, YGR038C-B, YLR035C-A, HXT12,
SNR66, SUP56, YNCD0023C, YNCH0009C, YNCG0011W, YNCD0031C, YNCM0027W, YNCK0004W, YNCD0014C, YNCJ0001C, YNCK0014W

Chip-on-chip (direct evidence; Zeitlinger 2003, PMID 12732146). Strain S288c. Condition: YPD medium + alpha-factor. Genes bound (181):
AMN1, PCS60, YBR224W, YBR225W, ERT1, VVS1, YBR242W, FUS1, FIG2, LRG1, AIT1, RDI1, VCX1, UBP1, YDR034C-A, AFR1, RUB1, MTQ2, MKC7, TAF12, SWI5, EKI1, STB3, PHM6, GIC2,
SUM1, TFB1, SSF2, APA2, CAB1, SPC25, ISC1, MEI4, ISD11, PUP3, RAD51, GDI1, TOG1, PUG1, YER188W, YGL193C, COX13, TYW3, SCW11, PGD1, MSB2, YGR039W, SPT4, MRPS35, CRH1,
PHO81, FOL2, YGR269W, VMA22, MTC6, SPO12, SVP26, SCH9, RPI1, YIL102C, CAB2, PRM2, CST6, YIL014C-A, MNT3, ASG7, YJL169W, YJL163C, JJJ2, FMP33, FAR1, PRM10, YJL107C, IME2, KCH1,
HYM1, PGM1, VPH2, GFA1, YJU2, MAE1, TFA1, YKR040C, UTH1, PTR2, LOT6, PDC1, RAX2, YLR101C, APC9, YPS1, CPR6, SMD2, SST2, RIF2, FMP27, PRM6, PRP39, TRM12, MRPL3,
KAR5, SPG4, GID8, GAT2, MSS11, RGM1, VTI1, CIK1, SKY1, GUA1, FUS2, RNA1, TAF9, YMR304C-A, SCW10, FKS3, PCL1, WSC2, POP3, ERG24, PRM1, SEC2, KEX2, RAP1, YNL208W,
CHS1, RPS3, MFA2, INP52, YNL043C, YNL033W, YNL019C, AGA1, CSS3, ATG19, RPS15, RPP2A, TOS7, CMR2, ARF3, RKI1, RPS7A, AFI1, ORT1, IDH2, ENV9, SRL1, YOR248W, TEA1, YOR343C,
TYE7, PRM3, CUP9, SVS1, PRM4, YPR027C, CTF4, YPR142C, ASN1, CYC3, UIP3, PEP1, FUS3, UTP20, HTA2, HTB2, FIG1, SLM4, ECM33, UBX6, YER160C, YER159C-A, YJL113W, YJL114W, YML045W,
YMR045C, MIP6, YDR261W-A, YDR261W-B, YML045W-A, YMR046C

Chip-on-chip (direct evidence; Zeitlinger 2003, PMID 12732146). Strain S288c. Condition: YPD medium + 1% butanol (filamentous growth). Genes bound (93):
BEM1, YCR023C, YDR274C, TLD1, HIM1, LSM6, RGA2, YHP1, PPN1, VHR2, SHO1, SCS2, YER138W-A, BEM2, BMH1, ACT1, PAU5, HXK1, RAD54, SUT1, RCK1, CDC20, PYC1, AGA2, SNU71,
OSH7, GPA1, STE12, RPL42B, CHS7, YIL141W, AXL2, SIM1, BAR1, MRS1, ELO1, CDC6, SFH5, STE6, YKL097C, CWP2, CWP1, FPT1, PRY2, YKR041W, KTR2, SRL3, JLP1, AVL9, CFT2,
YLR230W, BUD8, INA1, CLN1, FSH2, UBP8, COA6, FAA4, KRE1, VNX1, CLA4, MON2, MRX6, YGP1, TCB2, MSG5, RCF2, CPR8, WSC3, CSI2, YOR050C, TCB1, MSB1, YOR296W, YPR002C-A,
HAL1, OPY2, NCA2, BUD14, ADE1, PAU7, YBL107W-A, SKT5, YEL1, DSF2, ORC2, UBC4, TEC1, YDR316W-B, YDR316W-A, YER137C-A, YPR158W-A, YPR158W-B

Chip-on-chip (direct evidence; Harbison 2004, PMID 15343339). Strain S288c. Genes bound (192):
SLI15, AMN1, BEM1, YCR023C, LRG1, RDI1, YDR034C-A, AFR1, SSS1, MKC7, TAF12, SWI5, EKI1, STB3, YDR249C, YDR250C, PAM1, PHM6, SUM1, TFB1, SSF2, LSM6, RGA2, APA2, CAB1,
HSP31, UTR2, MEI4, VHR2, PUP3, RAD51, SHO1, SCS2, GDI1, BEM2, TOG1, PUG1, YER188W, BST1, PAU5, RAD54, SUT1, RCK1, CDC20, PYC1, TYW3, SCW11, SNU71, GSC2, YGR107W,
TOS2, PHO81, VMA22, NAM8, RPL42B, CHS7, MTC6, SPO12, SCH9, YHR212C, YHR214W, YHR214W-A, YIL014C-A, MNT3, MRS1, ELO1, CDC6, SWE1, MNN5, ASG7, YJL169W, YJL163C, JJJ2, FAR1, SFH5,
KCH1, STE6, COY1, YKL177W, GFA1, YKL097C, CWP2, MRP17, DID4, FPT1, PRY2, YKR040C, YKR041W, UTH1, KTR2, ECM4, JLP1, RAX2, AVL9, CFT2, CPR6, YLR230W, SMD2, MID2, BUD8,
INA1, RIF2, FMP27, PRM6, PRP39, TRM12, GID8, GAT2, MSS11, RGM1, FSH2, UBP8, FUS2, RNA1, TAF9, COA6, FAA4, YMR304C-A, SCW10, FKS3, KRE1, VNX1, CLA4, PCL1, SEC2,
RAP1, YNL208W, CHS1, RPS3, YGP1, INP52, TCB2, MSG5, CPR8, CSS3, WSC3, ATG19, SIL1, GAS5, CMR2, ARF3, RKI1, RPS7A, AFI1, ORT1, SFG1, TYE7, CUP9, SVS1, DIG1,
CAM1, HAL1, OPY2, AXL1, CTF4, YPR142C, NCA2, RHO1, CYC3, MYO4, FRT2, BUD14, ADE1, PAU7, UIP3, SKT5, YEL1, ACH1, UTP20, DSF2, CHS3, SCO2, FIG1, ORC2, NRG2,
UBC4, MIS1, PRY3, YAR009C, YER160C, YER138C, YER159C-A, YJL113W, YJL114W, YLR035C-A, YMR045C, YOR343W-B, YOR343W-A, YPR158W-A, YDR210C-D, YMR046C, YPR158W-B

Chip-on-chip (direct evidence; Harbison 2004, PMID 15343339). Strain S288c. Condition: YPD medium; mid-log phase. Genes bound (62):
PEX34, KAR4, FUS1, CWH43, YCR018C-A, MAK32, RHB1, FIG2, VCX1, PCL2, SNU56, GIC2, MFA1, ACT1, GYP8, STE2, AGA2, MSB2, CRH1, GPA1, KSP1, SAM35, STE12, SIM1, CAB2,
PRM2, CST6, BAR1, HYM1, CWP1, YJU2, SRL3, SEN2, SST2, SEC59, KAR5, VTI1, CIK1, CLN1, ERG24, PRM1, MFA2, YNL043C, AGA1, TCB1, ECM3, ENV9, SRL1, YOR248W, YOR343C,
PRM3, PRM4, YPR002C-A, PEP1, FUS3, TEC1, YDR316W-B, YDR316W-A, YGR038C-A, YGR038C-B, YOR343W-B, YOR343W-A

Chip-on-chip (direct evidence; Borneman 2006, PMID 16449570). Strain S288c. Condition: Low nitrogen (SLAD) medium. Genes bound (123):
BEM1, VCX1, PCL2, PSA1, LYS14, RPC11, SED1, YDR274C, TLD1, GIC2, HXT7, ATO3, EFT2, APT2, SNA2, GLC3, RSC8, IRC5, HXK1, IRC7, SDT1, MIG2, RAD54, SUT1, RPL9A,
TOS8, ECT1, MSB2, FMP48, MRP13, CLB1, RNR4, TIM13, TOS2, PET54, MGA1, RIE1, NOP19, RIM4, DUR3, RPS20, ERG11, KSP1, SAM35, STE12, IPI1, HXT1, HXT5, RPL42B, CHS7,
SIM1, RPI1, RHO3, FLO11, MRS1, SWE1, MNN5, SFH5, NCA3, ASF1, SET4, COY1, KTI12, HAP4, GFA1, MTC2, YKL097C, CWP2, CWP1, YJU2, PHD1, SPO14, DAL80, GAP1, SRL3,
PPR1, GAL2, RAX2, CCW12, HOG1, CIS1, KAP95, DIC1, ORM2, BUD8, BDF1, BER1, INA1, NUP116, GID8, GAT2, SIP5, NDE1, MSS11, DDR48, CLN1, FAA4, PCL1, YNL208W, RHO5,
RPS3, FYV6, KRE33, TCB2, ACC1, TIM23, FRE4, TOS7, CIN5, DFG16, HMS1, TCB1, TYE7, OPY2, AQY1, APL3, PET9, NRG2, UBC4, TEC1, MIS1, YOR032W-A, MNC1

Chip-on-chip (direct evidence; Borneman 2007, PMID 17638031). Strain S288c. Genes bound (384):
TDA8, YAL064W, TKL2, TEF2, TOS1, YSY6, BEM1, DUR12, ERV15, PAU24, YCL021W-A, LEU2, CWH43, YCR023C, RHB1, PRR2, MRX19, PCL2, KNH1, STP4, SIT4, LYS14, ENA1, RSM10, NRG1,
HEM13, SED1, AFR1, GRX3, BMH2, MRX16, STB3, SEC7, HSP42, GCD6, ADR1, YDR249C, PAM1, YAP6, EXG2, YDR262W, TLD1, GIC2, HIM1, FCF1, HXT7, HXT6, HXT3, ESF1, LSM6,
RGA2, ATO3, EFT2, SAC7, APT2, ECM11, YHP1, PPN1, GNP1, SMT3, SNA2, HLR1, RML2, PAU2, UTR2, URA3, GCN4, MIT1, PIC2, VHR2, PTP3, FLO8, SHO1, PMD1, GLC7,
YER137C, YER138W-A, FTR1, LSM5, PEA2, SPI1, BEM2, YER158C, BUR6, BMH1, TOG1, PUG1, EMP47, RGD2, ACT1, MDJ1, HSP12, MSH4, HXK1, IRC7, RAD54, SUT1, RCK1, CDC20, TOS8,
MSB2, RPS25A, MSP1, GSC2, KSS1, FMP48, ERG25, VOA1, CLB1, MEP1, YGR122W, SKN1, ECL1, RSR1, YGR153W, RTS3, TIF4631, CRH1, HIP1, CRM1, TOS2, PET54, SMI1, BNS1, PHO81,
YHB1, MGA1, RIE1, NOP19, SCW4, PAU12, RIM4, DUR3, RPS20, YAP3, STE12, HXT1, RPL42B, CHS7, DCD1, CRP1, IMA3, SIM1, POG1, RPI1, RHO3, PRM5, HIS5, BMT5, PRK1,
SNP1, FLO11, MRS1, DAL1, DAL4, GTT1, IMA5, HXT8, ELO1, CDC6, SWE1, MNN5, CIS3, SFH5, URA2, MDV1, SET4, BNA1, HIT1, IME1, RPL43B, RSM7, YJR115W, RSF2, MNN4,
COY1, PIR1, PIR3, KTI12, HAP4, GFA1, APE1, HSL1, CWP2, CWP1, YJU2, YNK1, PHD1, IXR1, MAE1, TFA1, SPO14, DAL80, KAE1, GAP1, YKR041W, UTH1, KTR2, SRL3, SKG1,
SIR1, FLO10, AQY2, MLH2, AFB1, RAX2, CCW12, HOG1, ADY4, ECM22, SSP120, YLR257W, MET17, MID2, FKS1, KAP95, BUD8, CTR3, INA1, PUN1, VPS36, TUS1, NGK1, CYB2, VPS71,
PLB2, SOK2, SPO20, MSN2, ERB1, FAR3, SDD2, RCO1, ISF1, ADH3, RPL15B, NCW1, GID8, GAT2, MSS11, DDR48, ICY1, CLN1, RAD14, PFK2, YMR206W, RNA1, TAF9, COA6, FAA4,
RKR1, HOR7, YMR265C, RSN1, SCW10, FKS3, KRE1, VNX1, CLA4, PCL1, WSC2, POP3, YNL208W, RHO5, RPS3, YGP1, MPF1, MEP2, FYV6, KRE33, TCB2, POR1, VAC7, MSG5, RCF2,
CPR8, ESF2, FRE4, AAD15, MSB4, NDJ1, ITR2, IRA2, TOS7, CSI2, CIN5, DFG16, HMS1, RSB1, TCB1, YVC1, RGS2, GAC1, PEX27, ENV9, SRL1, YOR296W, RAX1, SPS4, SFG1,
YOR342C, TYE7, REV1, PUT4, CIN1, GDH1, DIP5, THI21, YPL257W, FLC1, CBC2, CUP9, SVS1, ALD6, DIG1, CAM1, SKS1, RMI1, SUT2, CMR3, YPR015C, YPR063C, ROX1, OPY2, YPR148C,
NCE102, NCA2, TPO3, TDA6, KRE6, AQY1, CDC24, CLN3, MYO4, FRT2, BUD14, ADE1, YAT1, YAR064W, PHO11, PAU9, ECM21, ATP1, COR1, YBL044W, ECM13, FUI1, PRE7, YBL029C-A, YBL029W,
SCT1, UTP20, IPP1, NRG2, TIP1, SLM4, ECM33, UBC4, TEC1, PRY1, YDR169C-A, LYS20, YDR524C-B, YER053C-A, YGL007C-A, YGL006W-A, YGR121W-A, YGR146C-A, YHL015W-A, YHR212W-A, YHR213W-A, YIR018C-A, YLR157W-C, YKL096C-B, YML054C-A,
CMC4, YMR247W-A, YOL164W-A, YOL019W-A, YOR032W-A, YOR376W-A, YHR213W-B, YLR412C-A, YOR192C-C

ChIP-seq (direct evidence; Lefrançois 2009, PMID 19159457). Strain S288c. Condition: Pseudohyphal growth conditions (nitrogen depleted SLAD medium). Genes bound (859):
FLO9, YMC2, TKL2, TEF2, TFC1, YBR138C, ATG42, TBS1, APD1, ICS2, SMP1, YPC1, BEM1, MCM7, COS111, DUR12, MRPL37, VBA2, PHO89, PAU24, YCL065W, CHA1, PEX34, KAR4, APA1,
KTA1, PDI1, YCL042W, GLK1, GID7, FUS1, CIT2, SAT4, RVS161, ADY2, ADP1, PGK1, CTO1, SRD1, HSP30, YCR023C, PMP1, RPS14A, TVS1, BUD31, HCM1, SED4, ATG15, GIT1, YCR102C,
PRR2, HEM3, RTN2, MRX19, GLT1, UGA3, UGX2, SFA1, SCM3, RGT2, RPL35B, YDL129W, VCX1, PCL2, RRP42, STP4, SIT4, PUS9, DIA3, GAL3, ATG31, SES1, LYS14, YDR034C-A, EHD3,
KRS1, ENA1, RSM10, NRG1, VMS1, CDC34, PST1, TGL2, SED1, AFR1, VTC5, RLI1, UBC13, MRX16, STB3, CPP2, AHA1, HSP78, MTH1, GIC2, HXT7, HXT6, HXT3, ATP22, LSM6,
RGA2, SDH6, ARO10, SAC7, UBA2, APT2, RPS17B, ADA2, YHP1, PPN1, SEC20, LCD1, GIN4, SPS1, AGE1, SNA2, HLR1, HSP31, HXT13, CAN1, NPR2, VMA8, RML2, TCA17, GLY1,
IES6, YEF1, UTR2, ANP1, UTR5, HYP2, MCM3, ECM10, VMA3, TIM9, UBC8, GLC3, GCN4, MIT1, MNN1, TIR1, SBH2, GPA2, MIG3, ZRG8, YER034W, ARB1, PHM8, ACA1, SPO73,
PIC2, HIS1, FCY2, VHR2, ICL1, ALD5, PTP3, MET6, IES5, UBP9, SSA4, FLO8, SWI4, LSM4, SHO1, AVT6, SCS2, COM2, RPS26B, FTR1, LSM5, PEA2, SPI1, BEM2, COG3,
YER158C, BUR6, CCA1, RPH1, BMH1, TOG1, PUG1, YER187W, YFL064C, AGP3, AQY3, DAK2, ZNF1, YFL051C, EMP47, RGD2, ACT1, TUB2, RIM15, HAC1, AGX1, FRS2, GAT1, PAU5, LPD1,
MDJ1, HSP12, GCN20, MIC19, DCV1, AIP5, ROG3, PES4, OSW7, SAP155, HXK1, YGL230C, MTC3, MDM34, KIP3, MIG2, TOS3, MPT5, RAD54, SUT1, RCK1, RRT6, TIP20, CDC20, VPS73,
RPL28, YGK1, TOS8, VPS45, SDS23, OLE1, RNA15, HEM2, YGL039W, OCH1, PNC1, VIR1, PDR1, ERG4, MSB2, THG1, ERV1, KSS1, FMP48, PDC6, CTT1, NNF2, ASK10, VOA1, CLD1,
COG2, MEP1, YGR122W, PPT1, ASN2, VSB1, TPO2, CBF2, BTN2, SKN1, THI4, RSR1, YGR153W, GTO1, CYS4, CHO2, RTS3, CBP4, TIM13, CRH1, HIP1, TDH3, PDX1, SNG1, YPP1,
YGR210C, ZPR1, CCH1, TOS2, PET54, SMI1, BNS1, PHO81, YAP1802, MPC3, MGA1, RIE1, SCW4, PXR1, YOR1, IMA1, MAL13, PAU12, YRF1-3, YHL042W, ARN1, OCA5, WSC4, DUR3, RPS20,
YHL008C, RPL14B, OSH7, GPA1, ERG11, YHR022C, MYO1, YHI9, YHK8, FSH1, CIC1, QNS1, SAM35, STE12, HXT4, HXT1, HXT5, PAL2, SPL2, ARO9, SPS100, YHR140W, RPL42B, CHS7, SKG6,
PEX28, MTC6, SPO12, ROF1, OYE2, SCH9, YHR210C, CSS1, SOA1, NIT1, POT1, BNR1, TMA108, OM45, RPL16A, KGD1, SIM1, POG1, QDR2, QDR1, RPI1, RHO3, PRM5, HIS5, POR2,
SDP1, YIL102C, XBP1, SGA1, BMT5, PRK1, AVT7, SER33, RNR3, FIS1, EFM4, RGI2, VHR1, YIL055C, GPP1, RPL34B, MMF1, PCL7, SYG1, MET30, PIG2, PKP1, BCY1, ULP2, BAR1,
YIL014C-A, MNT3, PDR11, TIR3, EST3, FAA3, INP51, YIL001W, PAN1, EGH1, YIR016W, MET28, YAP5, FLO11, DAL1, DAL4, DAL2, DAL3, MGA2, IMA5, HXT8, ACO2, PHO90, ELO1, CDC6,
RPS14B, SWE1, MNN5, JJJ2, HSP150, FAR1, DAS1, SFH5, ROQ1, RPS21B, TRK1, SPT10, NCA3, ASF1, MDV1, YJL107C, IME2, GSM1, GSH1, PET130, TPH3, NOP9, AVT1, POL32, ANB1,
CYC1, RAD7, HIT1, MNN14, BNA2, YJR079W, JSN1, BUD4, IME1, RPL43B, SFC1, YMR1, DMO1, RSF2, IML1, BAT2, DAN1, AAD10, EAP1, TOR2, COY1, MCD4, PIR1, PIR3, YKL162C,
APE2, KTI12, HAP4, GFA1, APE1, HSL1, CWP2, CWP1, YJU2, YKL091C, PHD1, MAE1, TFA1, CAP1, GAP1, YKR041W, UTH1, KTR2, ECM4, TGL4, SRL3, PCK1, SIR1, FLO10, YCT1,
FRE6, RPL8B, FPS1, UBI4, TPO1, ISA1, HSP104, KNS1, PUF3, YEH1, SPO75, THI73, SSL1, SSK1, NSE1, AAT2, SMF3, MLH2, NFG1, TRX1, PDC1, STU2, NRS1, SPT8, RPL22A,
BMT6, LAM6, RFU1, BUD20, RPL10, RAX2, GIS3, YLR108C, AHP1, CCW12, HOG1, AVL9, YPS3, ZRT2, PUT1, DPH6, YLR152C, RNH203, YLR162W, SHH4, UPS2, YLR177W, TUB4, YLR225C, BUR2,
ECM22, CDC42, BNA5, SSP120, NDL1, HAP1, YLR257W, GSY2, HSP60, CTS1, YLR297W, ECM38, EXG1, HRI1, ACO1, ATG39, MRPL15, YLR326W, TMA10, NMA1, MID2, RPS25B, NUP2, FKS1, RPL26A,
CIS1, BUD8, TAL1, FBP1, REH1, CCW14, ART10, ATP10, DUS3, INA1, PUN1, YLR415C, URA4, ECM30, NGK1, SST2, PRP39, RRN11, CAT2, MIN4, YAP1, GLO1, PLB2, YMR007W, HXT2,
EIS1, HOF1, CCS1, ARA2, ARG80, SDD2, RCO1, PDS5, ADH3, ILV2, SHH3, NCW1, GID8, GAT2, MSS11, ALD2, DDR48, PAI3, SIP18, RGM1, RPL36A, CLN1, YMR206W, FUS2, CUS1,
YHM2, YMR265C, RSN1, YKU70, HAS1, TDA1, SCW10, FKS3, FET4, KRE1, VNX1, CLA4, PCL1, CAF40, MRPL10, WSC2, POP3, ERG24, PRM1, MET2, RTC4, TEX1, YNL208W, YNL194C, YNL193W,
CHS1, NPR1, RHO5, RPS3, MDG1, APC1, SKO1, CBK1, YGP1, MPF1, MEP2, FYV6, KRE33, ESBP6, NAF1, DCP2, MLS1, AVT4, TCB2, TPM1, NIS1, APJ1, AQR1, VAC7, MSG5,
SLM2, YNL046W, BOP3, BCL1, PBI2, HEF3, CIT1, RPC34, CPR8, AGA1, LYS9, MNT4, FRE4, DSE4, YNR071C, HXT17, MAN2, PAU6, HPF1, MDH2, TRM13, RPS19A, RPL18A, MCH4, RRI2,
WSC3, ATG19, DDR2, SIL1, GAS5, TOS7, YOL014W, CSI2, TIR2, AUS1, STI1, CIN5, DFG16, HMS1, RSB1, ETT1, MSA1, TCB1, YVC1, RGS2, ADE2, YOR131C, RUP1, SFL1, THI80,
SYC1, DCI1, MSB1, ENV9, SRL1, YOR296W, SFG1, HSH49, MYO2, SNC2, TYE7, REV1, RPS12, MRS6, FRE3, YOR389W, YPL277C, SAM3, GRE1, FMP40, PRM3, UIP4, PPQ1, CUP9, KIP2,
FRK1, RPL5, TBF1, IDI1, HOS3, RLM1, YPL088W, GCR1, UBP16, SUR1, LCL1, LGE1, LEE1, MNN9, DIG1, CAM1, SSN3, EGD1, PMA2, SKS1, RMI1, PDH1, HAL1, REC8, HAA1,
SUT2, CMR3, YPR015C, CCL1, ATH1, TKL1, OPY2, CTR1, YPR127W, MEP3, CUR1, KRE6, GDB1, AQY1, YPR196W, YPR202W, GDH3, BDH2, BDH1, ACS1, FLC2, CDC24, CLN3, CYC3, CDC19,
MYO4, FRT2, ERP2, SSA1, EFB1, BUD14, ADE1, MIX23, ATP1, BOI1, SSA3, PRX1, KIP1, SKT5, YEL1, MOH1, FUI1, PRE7, URA7, MRPL16, YBL029C-A, YBL029W, LSM2, PEP1, FUS3,
DSF2, FLR1, GAL10, GAL1, CHS3, CDS1, RKM3, TCM62, RPS11B, REB1, YBR053C, PRP6, MRX18, NRG2, TIP1, TAT1, HSP26, SLM4, ECM33, SPT7, UBC4, TEC1, MIS1, YBR085C-A, ARG3,
YJL052C-A, TDH1, SDH9, LOH1, YBR182C-A, YBR196C-A, YDR169C-A, YDR524W-A, LYS20, YDR524C-B, YER053C-A, YGL007C-A, YGR035W-A, YGR121W-A, YGR146C-A, YHL015W-A, YJL136W-A, YIR018C-A, MCO6, YLL066W-B, RRT15, GIP2, MIN3, YNL067W-B, SLO1,
YNR075C-A, YOL019W-A, YOR032W-A, YPR108W-A, MNC1, YJL047C-A, YBL101W-C, YGR174W-A, YLR412C-A

ChIP (direct evidence; Lefrançois 2009, PMID 19159457). Strain S288c. Genes bound (67):
VID24, SND3, HIS4, AGP1, KCC4, CPR4, STF1, RPT2, CPP3, YDR061W, GRX3, FCF1, DSF1, YEL025C, RIP1, HIS2, BUD9, YGR045C, TAM41, PIL1, CLB1, QCR9, PEX21, LSC2, RIM101,
ARC15, YAK1, RPB4, TAH11, MCH2, YKT6, MTR2, GPM1, VPH2, IXR1, GPX1, PAN3, FPT1, PRY2, GLG1, TRZ1, MTD1, RPS1A, FAR3, VBA1, MLO1, YME2, GAS1, CAF120, YNL190W,
YNL115C, RPS7B, RHO2, ALR1, RPL25, ROD1, VHS3, NUP1, KTR1, RAX1, MCH5, NOT5, NOC4, RHO1, HHF1, HHT1, PCC1

ChIP-seq (direct evidence; Zheng 2010, PMID 20237471). Strain S288c. Condition: YPD medium; mid-log phase. Genes bound (216):
YAL064W, TEF2, CKS1, RPS6B, NTC20, RPS9B, YBR190W, YBR197C, CHA1, MIC10, BIK1, RNQ1, HBN1, SRD1, YCR018C-A, YDL228C, UGA4, VCX1, PSA1, MCH1, KNH1, APC11, MRH1, YDR042C, TGL2,
SNF11, SEC7, HTA1, YHP1, RPL27B, SMT3, SNA2, YDR544C, VMA3, ACA1, FCY2, RNR1, RPS24A, FLO8, AVT6, UBP3, MSH4, YFR018C, CDC14, PTR3, SMC2, RPL2A, RRT5, RPL29, YFR035C,
MTO1, POX1, YGL188C, SUT1, TOS8, YGL034C, RPL24A, RPL30, MSB2, KSS1, YGR050C, UTP22, MEP1, RPL24B, YGR151C, RNR4, YCH1, COQ6, OCA5, SNF6, SHU1, RPL27A, SPO13, ERC1, YHK8,
PCL5, PAL2, YHR145C, CTR2, RPS4B, CSM2, AYR1, PRK1, YIL054W, GPP1, MMF1, RPL2B, SQT1, RPR2, FLO11, YIR020C, BUD19, SWE1, MNN5, RPA34, YJL027C, RPC17, TDH2, RSM7, YJR114W,
RSF2, UBA1, STE3, YKL177W, YKL102C, CWP2, STB6, YKL069W, TMA19, YKR012C, RPS0B, SPT8, FMP25, ARP6, YLR112W, CBF5, CRR1, ADY4, RSO55, RPL38, CIS1, INA1, DIF1, LSM3, RIF2,
PHO84, YML116W-A, NUP188, YML089C, UFO1, YML053C, SUR7, AMD1, USA1, YMR007W, BUD22, YMR057C, YMR082C, RPL13B, PAH1, ERG2, RPL20A, FAA4, RSN1, FKS3, GAS1, FET4, YNL338W, TOS6, YNL208W,
RPL42A, ESBP6, RPL16B, SUN4, IDH1, TIM23, RCF2, BUD17, HRP1, GAL11, RPS15, CSI2, LPL1, YOR082C, TMA46, YOR292C, SPS4, BBP1, ATG41, GYP5, MIY2, MF(ALPHA)1, TCO89, YPL162C, RPL33A,
RPS6A, MOT1, YPL080C, ALD6, EGD1, IRC15, YPR002C-A, CMR3, TKL1, OPY2, MRL1, NAT3, NCE102, AQY1, CDC24, CDC19, ERP2, YAT1, SWH1, FLO1, YBL109W, AAR2, RPL19B, DSF2, RPL4A,
FMP23, RPS11B, TAT1, RPL19A, YJL043W, NUP192, SNX4, YDR169C-A, YDR524C-B, YHL015W-A, YLR154C-G, YLR406C-A, GIP2, COA2, YLR412C-A, NAG1

ChIP-seq (direct evidence; Zheng 2010, PMID 20237471). Strain S288c. Condition: YPD medium + alpha-factor. Genes bound (1113):
YBR089W, PBY1, SIF2, RAD16, SHE3, HSL7, IRA1, SPP381, SLI15, AMN1, TOS1, YSY6, YPC1, PGI1, YBR209W, ERV15, YBR220C, YBR224W, YBR225W, ROT2, SWC5, PRP5, AAG1, ERT1, VVS1,
SPO23, SHM1, YPT10, UBX7, SUL1, PHO89, MAL32, YCL076W, MRC1, KAR4, PDI1, SRO9, LSB5, FUS1, AGP1, KCC4, LEU2, ILV6, CWH36, LDB16, YCR006C, DFP3, SAT4, RVS161, ADP1,
PGK1, YCR013C, CTO1, SLM5, YCR025C, RHB1, FEN2, RPS14A, RRP43, YCR038W-A, YIH1, YCR064C, BUD31, HCM1, ABP1, FIG2, YCR097W-A, YCR102C, COS7, YDL240C-A, ADY3, GYP7, HO, GCS1, RPL41A,
INH1, DLD2, YDL163W, YDL159W-A, CCT4, ARF2, RDI1, PPH21, RPL41B, RPP1B, PCL2, HNT1, SNA4, RAM1, ASM4, LUC7, RPP1A, YDL071C, PBP4, MRP10, YDL023C, GPD1, NOP1, RPT2, YDR010C,
SNQ2, GCV1, ATG31, LYS14, YDR034C-A, NRG1, HEM13, TPI1, RPS13, RRG1, IPT1, RAD55, SED1, AFR1, SSS1, SLU7, VTC5, UBC13, GRX3, BMH2, ARP10, TMN2, YDR124W, ECM18, YDR133C,
YCF1, MKC7, EKI1, CPR1, TAF10, HSP42, YDR187C, SLY1, GCD6, UPC2, AHA1, SNU56, BUD26, AMD2, PEX5, YDR250C, PAM1, SWM1, EXG2, YDR262W, MTH1, YDR278C, RNH202, MRX10, DPL1,
CFT1, PFU1, PMT7, GIC2, TFB1, OMS1, FCF1, YDR340W, YDR344C, HXT3, ATP22, SEM1, FRQ1, ARO10, YRA1, RPP2B, UBA2, DIT2, MRP20, PDR15, RAD30, DOT1, YDR442W, YDR445C, TOM1,
HEH2, TFB3, UGO1, TRS31, JIP4, GMC1, GNP1, APA2, YDR535C, YDR537C, RMD6, HXT13, PRB1, SOM1, RML2, FRD1, GLY1, YEL045C, GTA1, YEF1, UTR2, UTR5, MTC7, MCM3, URA3,
PXP1, GLC3, GCN4, YEL008W, WBP1, TIR1, PRE1, BUD25, SPC25, ISC1, PRO3, GCD11, CHO1, PHM8, MEI4, SPO73, ISD11, ICL1, RGI1, PTP3, SER3, YER084W, AIM10, DOT6, PTC2,
RAD51, YER097W, DSE1, RPS26B, PMD1, GLC7, YER135C, GDI1, YER137C, FTR1, BEM2, MYG1, COG3, BUR6, SPT2, CHD1, ECM32, DMC1, ISC10, YER181C, PUG1, YER187W, YER188W, YFL063W, AQY3,
DAK2, ACT1, YPT1, TUB2, HAC1, STE2, BST1, GAT1, PAU5, LPD1, LOC1, YFR006W, GCN20, MIC19, AIP5, FAB1, ATG18, HIS2, ULI1, PHO4, CDC26, HXK1, COS12, FZF1, HXK2,
KAP114, SHE10, MTC3, SDT1, ARO8, EMP24, DSD1, GCN1, HOS2, YGL193C, COX13, RPS26A, CUP2, RAD54, RCK1, AMS1, RRT6, SCS3, RPS2, NAB2, YGL118C, RPL28, YGL102C, YGK1, USE1,
SRM1, VPS45, MF(ALPHA)2, YGL088W, MMS2, YGL072C, PKP2, SDS23, OLE1, ERV14, PRM8, YGL052W, MST27, TYW3, ALG13, HEM2, YGL039W, PNC1, HOP2, AGA2, CGR1, SCW11, CWH41, STT3, PMA1,
BRP1, SNU71, THG1, MSP1, ERV1, ACB1, ORM1, NQM1, YGR051C, ERG25, RPL11B, PIL1, PRP31, ESP1, MDR1, VOA1, YGR107W, CLB6, CLD1, COG2, YGR122C-A, PPT1, ASN2, FHN1, YGR139W,
VPS62, BTN2, SKN1, THI4, GPC1, TIF4631, YGR164W, PSD2, YIP1, RBG2, CBP4, TIM13, QCR9, CRH1, TDH3, ELP2, SER2, ZPR1, CCH1, MRPL9, TOS2, PHO81, YHB1, YAP1802, SOL4,
MGA1, ENO1, BUD32, YGR265W, FOL2, YGR269W, RNH70, SCW4, IMA1, MAL12, COS8, RPL8A, WSC4, RPS20, GPA1, TIM10, DED81, YHR020W, RPS27B, RPN1, NEL1, YHR049C-A, FYV4, VMA22, SAE3,
LAM4, SAM35, STE12, NDT80, YHS7, ARO9, RPL42B, CHS7, DSE2, DCD1, SPO12, LIN1, ENO2, OYE2, KOG1, AIM18, AIM46, MNL1, SCH9, YHR217C, IMA3, CSS1, YIL141W, FLX1, SIM1,
RPI1, RHO3, PRM5, YIL102C, XBP1, AVT7, CAB2, AIR1, THS1, YIL067C, RGI2, VHR1, NEO1, SYG1, PRM2, ULP2, SNL1, BAR1, YIL014C-A, MNT3, EST3, EGH1, DSN1, YAP5, YIR020W-A,
YPS6, HXT9, YJL213W, ACO2, CDC6, SOP4, RPS14B, YJL169W, SET2, YJL163C, JJJ2, HSP150, CIS3, FAR1, YJL156W-A, SNA3, DAS1, TRK1, SPT10, NCA3, ASF1, MDV1, PRM10, YJL107C, IME2,
SET4, PAM16, MEF2, YJL028W, APS3, YJL007C, CTK2, MET3, ILV3, TES1, GEF1, NUP85, POL32, SSC1, TAH11, CYC1, OSM1, RAD7, BFA1, HIT1, YJR056C, NPA3, BIR1, FIP1, IME1,
YJR096W, RSM26, URA8, SOD1, STE24, RPS5, EFM3, YJR146W, HMS2, PGU1, YKL225W, MCH2, FRE2, STE6, CBT1, PTK1, YKT6, HYM1, LOT5, RPL17A, ZRT3, MCD4, PIR1, PIR3, YKL162C,
SRP102, GPM1, NNR2, PMU1, PGM1, SBA1, HAP4, APE1, YKL097C, CWP1, TEF4, MSN4, FBA1, PRI2, MMO1, PHD1, SPC42, RGT1, AIM26, IXR1, YKL031W, MAE1, TFA1, CDC16, SPT23,
UFD4, AUR1, DID4, TOF2, PRY2, HEL1, DBP7, BCH2, YKR033C, DAL80, KAE1, GAP1, YKR040C, YKR041W, UTH1, KTR2, LAS1, AIM29, PXL1, SRP40, PTR2, RPL40B, ESL2, SIR1, FLO10,
GEX2, YLL065W, MHT1, GTT2, FPS1, ENT4, PRP19, TPO1, ISA1, HSP104, SSA2, SSL1, TEN1, AAT2, ADE16, RPL15A, RAD5, MLH2, NFG1, TRX1, PDC1, STU2, NRS1, ERG3, MEF1,
BUD20, YLR076C, XDJ1, IOC2, ICT1, MIM2, APC9, SEN2, YLR108C, AHP1, CCW12, YLR111W, AVL9, TML25, YPS1, YPS3, USB1, SLX4, RRN5, DPH6, SMD3, STM1, RNH203, YLR162W, PUS5,
RPS31, SWI6, YLR184W, RPL37A, NCW2, HMX1, FRE1, YLR217W, COA4, ECM22, CDC42, YLR230W, YEF3, YLR255C, HAP1, YLR257W, HSP60, PDR8, YCS4, PIG1, MCM5, CTS1, YLR287C, RPS30A, EXG1,
MET17, ACO1, YLR311C, NMA1, CHS5, JIP3, RPS25B, YLR334C, NUP2, YLR339C, FKS1, RPL26A, DIC1, TAL1, ILV5, RPS22B, FBP1, CSR1, YLR400W, DUS3, YLR402W, SEI1, YLR415C, YLR416C, YLR419W,
CNA1, RPL6B, LEU3, SST2, FMP27, YLR456W, YLR462W, YML133C, ERO1, ERG13, ZDS2, TUB1, HMG1, COG8, DAK1, SML1, IMD4, CYB2, PRM6, PRP39, RRN11, CAT2, VPS71, TSA1, ERV25,
MIN4, GIS4, TRM12, MIX17, PLB1, HXT2, YMR013W-A, SOK2, SPO20, PEX9, MAC1, MSS1, MRPL3, ARA2, ARG80, YMR046W-A, ERB1, FAR3, AAC1, FET3, KAR5, NAT4, MOT3, PDS5, ADH3,
ATP25, YMR099C, LAF1, SPG4, MYO5, YMR114C, ASC1, YMR122C, NCW1, GID8, NDE1, YMR158C-A, INP2, MSS11, ECM5, SSO2, ADD37, HSC82, VTI1, CIK1, PFK2, GUA1, RPS10B, PEP5, FUS2,
DFG5, RNT1, CUS1, YHM2, COA6, RKR1, GTO3, HOR7, TPS3, YMR265C, URA10, YKU70, GSR1, YME2, ADH2, SCW10, YMR326C, RPL18B, TRF5, RFC3, PCL1, CAF40, YNL285W, MRPL10, WSC2,
POP3, HCH1, ERG24, PRM1, SEC2, NRD1, SLA2, LAP3, ELA1, ATG4, SSU72, POP1, RAP1, SSB2, NNR1, YNL193W, CHS1, YNL179C, RPS3, FMP41, CBK1, ALF1, YNL146W, MFA2, MPF1,
YNL143C, AAH1, THO2, FYV6, NAF1, DCP2, INP52, LEU4, PHO23, RPS7B, APP1, RPL9B, POR1, VAC7, MSG5, YNL043C, BOP3, NCE103, BCL1, YNL033W, HHF2, SAM50, SSN8, YNL019C, YNL017C,
